SNF7
Organism: Homo sapiens
Source: UniProt family, family

Members (12):
1. CHMP1A, CHMP1B, CHMP2A, CHMP2B, CHMP3, CHMP4A, CHMP4B, CHMP4BP1, CHMP4C, CHMP5, CHMP6, CHMP7